GPRIN2 (Homo sapiens): relations recorded in Comparative Toxicogenomics Database
This database curates links between chemicals and genes. Its gene-to-gene pairs are inferred by rule, often only because both genes are linked to the same chemical, so the cited papers may not show a direct effect.

GPRIN2 has its expression controlled by ESR2 [PMID 20404318]; TGFB1 [PMID 30165855].
GPRIN2 is affected by 17beta-estradiol [PMID 20404318, 30165855]; Lactic Acid [PMID 30851411]; N(alpha)-methyl-L-tryptophan [PMID 31054353]; Selenium [PMID 19244175]; Vitamin E [PMID 19244175]; benzo[a]pyrene [PMID 27901495]; benzo[e]pyrene [PMID 30157460]; bisphenol A [PMID 20678512, 25181051, 31601247, 35479511]; methapyrilene [PMID 30157460]; rotenone [PMID 29955902]; sodium arsenite [PMID 34032870]; sulforaphane [PMID 31838189]; triclosan [PMID 30510588]; valproic acid [PMID 29154799].